SLC16A8: pathway-derived functional interactions
Reactome functional interaction network. Organism: Homo sapiens.

- SLC16A8 is functionally linked, without direction, to [same complex, shared input] BSG.